Organism: Arabidopsis thaliana
Source: AGRIS AtRegNet

Targets (1):
- PHB (AT2G34710), Homeobox-leucine zipper family protein / lipid-binding START domain-containing protein: direct, Taylor-Teeples et al. 2014, PMID 25533953

Regulon: AT2G47890 regulon
Regulator gene: B-box type zinc finger protein with CCT domain-containing protein
